Curated chemical-gene interactions, Comparative Toxicogenomics Database
Organism: Mus musculus

The compound results in decreased expression of mRNA:
- Bad, Bax, Ccnb1, Ccnd2, Cdk2, Cdk4, Cyp11a1, Cyp17a1, Mki67 (PMID 39549769)

The compound metabolite results in increased expression of mRNA:
- Cdkn2b, Star (PMID 39549769)

Effects on cell and tissue processes:
- the compound results in increased negative regulation of testosterone secretion, in Blood, Serum (PMID 39549769)
- the compound metabolite results in increased positive regulation of progesterone secretion, in Ovary, Ovarian Follicle (PMID 39549769)
- the compound results in decreased regulation of antral ovarian follicle growth, in Ovary, Ovarian Follicle (PMID 39549769)
- the compound results in decreased regulation of ovarian follicle development, in Ovary, Ovarian Follicle (PMID 39549769)

Compound: di-(2-ethylhexyl) terephthalate (MeSH C053316)
